Olfr556 (MGI:MGI:3030390)
GO-CAM causal activity model. Organism: Mus musculus.

Annotated activities:
- Or52i2 acts causally upstream of or within G protein-coupled receptor signaling pathway [PMID 14611657]
- Or52i2 acts causally upstream of or within sensory perception of smell [PMID 14611657]
- Or52i2 has olfactory receptor activity [PMID 14611657]
Other statements:
- Or52i2 (located in membrane) [PMID 14611657]